Protoheme biosynthesis in Streptococcus pneumoniae (strain Taiwan19F-14)

Class: Porphyrin-containing compound metabolism

Member: Coproporphyrin III ferrochelatase, gene cpfC (SPT_1062), UniProt C1CRD1, EC 4.99.1.9
  coproporphyrin III + Fe(2+) => Fe-coproporphyrin III + 2 H(+) [RHEA:49572]
  Location: Cytoplasm
  Evidence for the pathway: by sequence model
